A KEGG ortholog group

Pathways:
  NF-kappa B signaling pathway (map04064)
  Apoptosis (map04210)
  TNF signaling pathway (map04668)
  Pathways in cancer (map05200)
  Transcriptional misregulation in cancer (map05202)
  Viral carcinogenesis (map05203)
  Small cell lung cancer (map05222)

The ortholog described above: TNF receptor-associated factor 1
KEGG ortholog K03172
Symbol: TRAF1

Genes in model organisms:
  Homo sapiens (human): TRAF1
  Mus musculus (house mouse): Traf1
  Rattus norvegicus (rat): Traf1
  Danio rerio (zebrafish): traf1

References:
  Mosialos G et al. The Epstein-Barr virus transforming protein LMP1 engages signaling proteins for the tumor necrosis factor receptor family. Cell 80:389-99 (1995) PMID:7859281
  Kato T Jr et al. Negative regulation of constitutive NF-kappaB and JNK signaling by PKN1-mediated phosphorylation of TRAF1. Genes Cells 13:509-20 (2008) doi:10.1111/j.1365-2443.2008.01182.x
